Relations of Homo sapiens KRT2 in Comparative Toxicogenomics Database, through Pathway Commons
This database curates links between chemicals and genes. Its gene-to-gene pairs are inferred by rule, often only because both genes are linked to the same chemical, so the cited papers may not show a direct effect.

KRT2 has its state changed by ABCB1 [PMID 23896426, 25728017]; ABCG2 [PMID 23896426, 37660740]; ALAD [PMID 16341691, 19515364, 20510440, 23896426, 30025905, 30081045]; ALDH2 [PMID 23896426, 28212632]; ATOX1 [PMID 23896426, 32278528]; ATP7A [PMID 11350187, 14985339, 15467011, 15923132, 21336677, 23345593 and 5 more]; ATP7B [PMID 16549536, 23896426, 24368744, 24522273, 32278528]; BACH1 [PMID 23896426, 36096218]; CA1 [PMID 23720494, 23896426]; CLDN3 [PMID 23053666, 23896426]; CLDN4 [PMID 23053666, 23896426]; EGF [PMID 1502195, 23896426]; ESR1 [PMID 23896426, 31689473]; FLOT1 [PMID 22669515, 25895662]; FLOT2 [PMID 22669515, 25895662]; GCLC [PMID 23896426]; GCLM [PMID 23896426, 25728017]; GSTT1 [PMID 23896426, 25728017]; HECTD4 [PMID 23896426, 28212632]; HSPA1B [PMID 16513158, 23896426]; IFNA1 [PMID 16005709, 23896426]; IFNA13 [PMID 16005709, 23896426]; IFNG [PMID 19306086, 23896426]; IL1A [PMID 1502195, 9278552, 23896426]; IL1B [PMID 1502195, 23896426].
KRT2 has its state changed by IL6 [PMID 16513158, 20471814, 21333594, 23896426]; LEP [PMID 10965932, 23896426]; MCOLN1 [PMID 20864526, 23896426]; MIR182 [PMID 22045813, 23896426]; MIR183 [PMID 22045813, 23896426]; MIR96 [PMID 22045813, 23896426]; MT1A [PMID 22995156, 23896426]; MT2A [PMID 20303360, 21328412, 22005883, 23896426]; MTHFR [PMID 23896426, 24583748]; MYL2 [PMID 23896426, 28212632]; NBDY [PMID 23720494, 23896426]; NGB [PMID 19154338, 23896426]; OGA; PPCDC [PMID 23720494, 23896426]; PSEN1 [PMID 21239495, 23896426]; SCO1 [PMID 21563821, 23896426]; SCO2 [PMID 21563821, 23345593, 23896426]; SELENBP1 [PMID 23720494, 23896426]; SLC11A2 [PMID 12388109, 19306086, 22562489, 23896426, 25483413, 28904291]; SLC30A1 [PMID 18615482, 23896426]; SLC30A2 [PMID 17065149, 17126599, 17349999, 19494234, 19496757, 23896426]; SLC30A3 [PMID 17349999, 23896426]; SLC30A5 [PMID 17234632, 23896426]; SLC30A8 [PMID 16984975, 23896426]; SLC31A1 [PMID 23896426, 25594011, 32278528].
KRT2 has its state changed by SLC31A2 [PMID 23896426, 24522273]; SLC39A1 [PMID 11301334, 12888280, 14525987, 15322118, 17126599, 23896426 and 1 more]; SLC39A14 [PMID 23896426, 28904291]; SLC39A4 [PMID 12801924, 14709598, 15322118, 17126599, 17202136, 23896426]; SLC39A6 [PMID 12839489, 17126599, 18272141, 23896426]; SLC39A8 [PMID 18390834, 22345571, 23896426, 26102734, 34822840]; SLC47A1 [PMID 23896426, 27871888]; SLC47A2 [PMID 23896426, 27871888]; SLC4A7 [PMID 17687451, 23896426]; SLC8A1 [PMID 10329968, 23896426]; SMIM1 [PMID 23720494, 23896426]; STIM1 [PMID 23896426, 24953315]; TNF [PMID 7532385, 16513158, 19306086, 22345571, 23896426]; TRPC1 [PMID 23896426, 24953315]; TRPM7 [PMID 23896426, 30770447, 32080757]; TRPV5 [PMID 23896426, 23968883]; TRPV6 [PMID 21146870, 23896426, 23968883]; VDR [PMID 19515364, 20692022, 23433214, 23896426].
KRT2 is affected by 1-chloro-2,4-dinitrobenzene; 2,3,7,8-tetrachlorodibenzodioxine [PMID 21296121]; 8'-apo-beta,psi-caroten-8'-al [PMID 17034753]; Arsenic [PMID 32525701]; Bisphenol B [PMID 34186270]; CGP 52608 [PMID 28238834]; Copper; N(alpha)-methyl-L-tryptophan [PMID 31054353]; Zinc deficiency; all-trans-retinoic acid [PMID 17034753]; benzo[a]pyrene [PMID 27901495]; beta-carotene [PMID 17034753]; cadmium atom; calcitriol [PMID 21592394]; doxorubicin [PMID 29385562]; enzyme inhibitor [PMID 23301498]; ivermectin [PMID 32959892]; lead(0); microcystin RR [PMID 19111056]; nickel atom; phenytoin [PMID 14741686]; silicon dioxide [PMID 25895662]; sodium dodecyl sulfate [PMID 31734321]; testosterone [PMID 21592394].
KRT2 is in a complex with RORA.